Differentially expressed genes in rice roots following colonisation by H
Modulation of defence and iron homeostasis genes in rice roots by the diazotrophic endophyte Herbaspirillum seropedicae. Liziane Cristina Campos Brusamarello-Santos, et al. Sci Rep. 2019;9:10573. PMC6646362, F4

Differentially expressed genes in rice roots following colonisation by H. seropedicae. Genes involved in siderophore synthesis and transport, the methionine salvage pathway and ethylene synthesis are shown. Numbers in parentheses represent the fold change. H. seropedicae SmR1 induces methionine recycling and mugineic acid (MA) synthesis as well as the expression of transporters involved in iron metabolism. The expression of those genes marked with an asterisk was confirmed by RT-qPCR Abbreviations: AdoMet, S-adenosylmethionine; ACC, 1-aminocyclopropane-1-carboxylate; ACS, 1-aminocyclopropane-1-carboxylate synthase; ACO, 1-aminocyclopropane-1-carboxylate oxidase; MTA, 5′-methylthioadenosine; MTR, 5′-methylthioribose; MTK, methylthioribose kinase; MTR-1-P, 5′-methylthioribose-1-phosphate; KMTB, 2-keto-4-methylthiobutyrate; ARD, acireductone dioxygenase; SAMS, S-adenosylmethionine synthetase; NAS, nicotianamine synthase; NAAT nicotianamine aminotransferase; DMAS, deoxymugineic acid synthase; Tom1, transporter of mugineic acid 1; ENA1 (efflux transporters of nicotianamine 1); Nramp6, Natural Resistance-Associated Macrophage Protein; IRT2(iron-regulated transporter 2); YSL16 (yellow strip-like gene 16); YSL15 (yellow strip-like gene 15).

Text mining of the figure suggests these Homo sapiens genes: KLK15, MTR, SLTM, TOM1, ADI1, MAT1A
